Regulator: SHANK2
Type: protein
Organism: Homo sapiens
Identifier: Q9UPX8
Protein name: SH3 and multiple ankyrin repeat domains protein 2

Targets:
SHANK2 up-regulates Postsynaptic density assembly (phenotype) (indirect). PMID 28179641
SHANK2 up-regulates the activity of ACTN1 by relocalization. PMID 28179641